Automatic matches of the figure's words to Homo sapiens gene names (unchecked): PAH, SENP1, FIS1, MFN2, FUNDC1, PDK1, NLRP3

Caption: Mitochondrial dynamics participate in regulating PH disease in a spatiotemporal manner. In the early stage of PH (PAH/HPH), SENP1 nuclear translocation promotes calcium mitochondrial efflux, leading to stabilization of lung endothelial cell function, and promotes the interaction between FIS1 and MFN2, inhibits DRP1 expression, promotes mitochondrial fusion, facilitates ATP production, inhibits ROS production, alleviates OS, inhibits apoptosis of lung epithelial cells, and mitigates the development of PH (PAH/HPH). In the late stage of PH(PAH/HPH), activation of DRP1 is promoted while MFN2 expression is inhibited, leading to an increase in mitochondrial fission. Migration of lung endothelial cells was promoted by promoting the expression of PCNA and cell cycle protein A/B1 and inducing abnormal fatty acid metabolism; inflammation was promoted by promoting ROS production and increasing the expression of NLRP3; and proliferation and migration of PASMCs was promoted by promoting the activation of MTOP, S6, and the PDGF-RF-1-ERK1/2 pathway. Together, these factors may exacerbate PH (PAH/HPH) deterioration. ATP: Adenosine triphosphate; DRP1: Dynamin-related protein 1; FIS1: Fission protein 1; FUNDC1: FUN14 domain-containing protein 1; MFN2: Mitofusin2; NLRP3: Nod-like receptor family pyrin domain-containing; PASMCs: Pulmonary vascular smooth muscle cells; PAECs: Pulmonary arterial endothelial cells; PH: Pulmonary hypertension; PCNA: Proliferating cell nuclear antigen; PGC-1a: Peroxisome proliIerators-activated receptor γ coactivator lalpha; ROS: Reactive oxygen species; SENP1: SUMO specific peptidase 1
Paper: Critical role of mitochondrial dynamics in chronic respiratory diseases and new therapeutic directions. Xiaomei Wang, et al. Chin Med J (Engl). 2025 Jul 10;138(15). PMC12321478, F3
Pathway figure: Mitochondrial dynamics participate in regulating PH disease in a spatiotemporal manner
